Organism: Homo sapiens
Modification: polyubiquitination

Substrates and sites (the sources may list a subunit or partner of the modifying enzyme):
1. HLA-DRA: Lys244 [SIGNOR; PMID 19117940]
2. HLA-DRB3: Lys254 [SIGNOR; PMID 19117940]
3. HLA-DRB4: Lys254 [SIGNOR; PMID 19117940]

Enzyme: MARCHF8
Protein name: E3 ubiquitin-protein ligase MARCHF8